2-Acyl-sn-glycero-3-phosphoethanolamine
KEGG compound C05973
Also called: L-1-Lysophosphatidylethanolamine; O-(2-Acyl-sn-glycero-3-phospho)-ethanolamine

## Properties
- Formula: C6H13NO7PR

## Reactions
- Phosphatidylethanolamine + H2O <=> 2-Acyl-sn-glycero-3-phosphoethanolamine + Fatty acid (R02054, EC 3.1.1.32)
- 2-Acyl-sn-glycero-3-phosphoethanolamine + H2O <=> Fatty acid + sn-Glycero-3-phosphoethanolamine (R03417, EC 3.1.1.5)
- Acyl-[acyl-carrier protein] + 2-Acyl-sn-glycero-3-phosphoethanolamine <=> Acyl-carrier protein + Phosphatidylethanolamine (R04864, EC 2.3.1.40)

## Pathways
- Glycerophospholipid metabolism (map00564)

## Classification
- Lipids > GP  Glycerophospholipids > GP02 Glycerophosphoethanolamines > GP0205 Monoacylglycerophosphoethanolamines

## Comment
- Generic compound in reaction hierarchy

## Cross-references
- PubChem: 8253
